Compound: (+)-Bisdechlorogeodin
KEGG compound C03036

Properties
Formula: C17H14O7
Exact mass: 330.074
Mol weight: 330.2889

Reactions
Oxygen + 2 Sulochrin <=> 2 (+)-Bisdechlorogeodin + 2 H2O (R00060, EC 1.21.3.4)

Cross-references
CAS: 59092-96-5
PubChem: 5941
ChEBI: 15390
NIKKAJI: J91.892J
